EC 4.1.3.1: isocitrate lyase (BRENDA) (part 2 of 6)
Reaction: isocitrate = succinate + glyoxylate

Polanowski, A.J.; Obendorf, R.L. Soybean isocitrate lyase: Purification, immunoassay and N-terminal sequence (1991), Plant Physiol. Biochem., 29, 119-129.
Organisms: Glycine max
Protein: soybean
Natural substrates and products: isocitrate -> ? (glyoxylate cycle)
Substrates and products: isocitrate -> succinate + glyoxylate
KM: 0.093 mM for DL-isocitrate
Specific activity: 9.48 µmol/min/mg
Source tissue: cotyledon
Subunits: dimer (2 * 64000, SDS-PAGE); dimer (2 * 63000, calculation from amino acid sequence)
Molecular weight: 63000 Da (2 * 63000, calculation from amino acid sequence); 64000 Da (2 * 64000, SDS-PAGE); 130000 Da (gel filtration)
pH optimum: 8
pH range: 7-9 (30% of optimal activity at pH 7 and pH 9)
Temperature optimum: 50 °C
Thermal stability: 50 °C (heating to temperatures above caused loss of activity)
Storage: -12°C, 20% glycerol, 21 days, 20% loss of activity; -12°C, 20% glycerol, 7 days, 20% loss of activity; -12°C, without glycerol, 4 h, 100% loss of activity; 4°C, 20% glycerol, 7 days, 30% loss of activity; 4°C, without glycerol, 7 days, 50% loss of activity

Nakamura, K.; Amano, Y.; Nakadate, M.; Kagami, M. Purification and properties of isocitrate lyase from Candida brassicae E-17 (1989), J. Ferment. Bioeng., 67, 153-157.
Organisms: Candida brassicae
Natural substrates and products: isocitrate -> ? (glyoxylate cycle)
Substrates and products: isocitrate -> succinate + glyoxylate
Metals and ions: Ba2+ (Ba2+ less effective activator than Mg2+); Mg2+ (maximal activity at 8 mM); Mn2+ (Mn2+ less effective activator than Mg2+)
Activators (+): 2-mercaptoethanol (increase of activity); cysteine (increase of activity); dithioerythritol (increase of activity); dithiothreitol (increase of activity); glutathione (increase of activity); thiol compounds (increase of activity)
Inhibitors (-): 2-mercaptoethanol (increase of activity); glutathione (increase of activity); glycolate; malonate; Mn2+ (inhibition in presence of Mg2+, activation in absence of Mg2+); succinate; Zn2+
KM: 0.62 mM for DL-isocitrate (imidazole-HCl buffer pH 6.85); 1.532 mM for DL-isocitrate (sodium phosphate buffer, pH 6.85)
Specific activity: 8.01 µmol/min/mg
Subunits: tetramer (4*71000, SDS-PAGE)
Molecular weight: 290000 Da (gel filtration)
pH optimum: 6.8
Temperature optimum: 37 °C
pH stability: 6-7 (stable)

Mullen, R.T.; Gifford, D.J. Isocitrate lyase from germinated loblolly pine megagametophytes: Enzyme purification and immunocharacterization (1995), Plant Physiol. Biochem., 33, 87-95.
Organisms: Pinus taeda
Natural substrates and products: isocitrate -> ? (glyoxylate cycle)
Substrates and products: isocitrate -> succinate + glyoxylate
Specific activity: 4.45 µmol/min/mg
Source tissue: megagametophyte
Subunits: tetramer (subunits of 62500 and 64000, SDS-PAGE)
Molecular weight: 270000 Da (gel filtration)

Tahama, H.; Shinoyama, H.; Ando, A.; Fujh, T. Purification and characterization of isocitrate lyase from Rhodopseudomonas sp. No. 7 (1990), Agric. Biol. Chem., 54, 3177-3183.
Organisms: Rhodopseudomonas sp.
Natural substrates and products: isocitrate -> ? (glyoxylate cycle)
Substrates and products: isocitrate -> succinate + glyoxylate
Metals and ions: Ba2+ (Ba2+ less effective activator than Mg2+); Mg2+ (non-essential activator); Mn2+ (Mn2+ less effective activator than Mg2+); Ni2+ (less efficient activator than Mg2+)
Inhibitors (-): HgCl2 (30% inhibition at 0.1 mM); iodoacetate (70% inhibition at 10 mM); malate; N-ethylmaleimide (40% inhibition at 1 mM); p-chloromercuribenzoate (70% inhibition at 0.1 mM); succinate
KM: 0.136 mM for DL-isocitrate
Specific activity: 8.73 µmol/min/mg
Subunits: tetramer (4 * 62000, SDS-PAGE)
Molecular weight: 62000 Da (4 * 62000, SDS-PAGE); 250000 Da (gel filtration)
pH optimum: 6.5
Temperature optimum: 45 °C
pH stability: 6-7 (stable)
Thermal stability: 50 °C (low stability at temperatures above)

Ko, Y.H.; McFadden, B.A. The inhibition of isocitrate lyase from Escherichia coli by glyoxylate (1990), Curr. Microbiol., 21, 313-315.
Organisms: Escherichia coli
Inhibitors (-): glyoxylate linear competitive inhibitor

Watanabe, S.; Takada, Y.; Fukunaga, N. Purification and characterization of a cold-adapted isocitrate lyase and a malate synthase from Colwellia maris, a psychrophilic bacterium (2001), Biosci. Biotechnol. Biochem., 65, 1095-1103.
Organisms: Colwellia maris
Natural substrates and products: isocitrate -> succinate + glyoxylate
Metals and ions: Co2+ (can partly replace Mg2+); Mg2+ (10 mM, dependent); Mn2+ (can partly replace Mg2+); Ni2+ (can partly replace Mg2+)
KM: 0.51 mM for DL-isocitrate (20°C, pH 6.8)
kcat: 18.1 s-1 for DL-isocitrate (20°C, pH 6.8)
Specific activity: 6.17 µmol/min/mg
Subunits: tetramer (4 * 64700, SDS-PAGE)
Molecular weight: 64700 Da (4 * 64700, SDS-PAGE); 240000 Da (gel filtration)
pH optimum: 6.8
Temperature optimum: 20 °C
Temperature range: 10 °C (half maximal enzyme activity)
Thermal stability: 30 °C (enzyme is rapidly inactivated above, NaCl, 10% glycerol and 1 mM dithiothreitol protects); 35 °C (no enzyme activity)

Britton, K.L.; Abeysinghe, I.S.B.; Baker, P.J.; Barynin, V.; Diehl, P.; Langridge, S.J.; McFadden, B.A.; Sedelnikova, S.E.; Stillman, T.J.; Weeradechapon, K.; Rice, D.W. The structure and domain organization of Escherichia coli isocitrate lyase (2001), Acta Crystallogr. Sect. D, D57, 1209-1218.
Organisms: Escherichia coli
Natural substrates and products: isocitrate -> succinate + glyoxylate (first step in glyoxylate-bypass pathway)
Substrates and products: isocitrate -> succinate + glyoxylate
Localisation: cytoplasm
Variants: A219C (similar catalytic properties as the wild-type enzyme)
Subunits: tetramer (monomers are identical, crystallization experiments)
Crystal structure: hanging drop vapor diffusion method

Klinke, S.; Dauner, M.; Scott, G.; Kessler, B.; Witholt, B. Inactivation of isocitrate lyase leads to increased production of medium-chain-length poly(3-hydroxyalkanoates) in Pseudomonas putida (2000), Appl. Environ. Microbiol., 66, 909-913.
Organisms: Pseudomonas putida
Protein: wild-type: KT2442, mutant: KT217, poly(3-hydroxyalkanoate)-overproducing mutant in which aceA gene is knocked out
Natural substrates and products: isocitrate -> succinate + glyoxylate (rate-limiting enzyme of the citric acid cycle)
Substrates and products: isocitrate -> succinate + glyoxylate
Specific activity: 0.002 µmol/min/mg (knock-out mutant enzyme after growth on gluconate, crude extract); 0.003 µmol/min/mg (knock-out mutant enzyme after growth on gluconate + heptanoate, crude extract); 0.043 µmol/min/mg (wild-type enzyme after growth on gluconate, crude extract); 0.321 µmol/min/mg (wild-type enzyme after growth on gluconate + heptanoate, crude extract)

Munir, E.; Hattori, T.; Shimada, M. Purification and characterization of isocitrate lyase from the wood-destroying basidiomycete Fomitopsis palustris grown on glucose (2002), Arch. Biochem. Biophys., 399, 225-231.
Organisms: Fomitopsis palustris
Natural substrates and products: isocitrate -> succinate + glyoxylate (regulatory enzyme playing a crucial role in fungal growth)
Substrates and products: isocitrate -> succinate + glyoxylate
Metals and ions: Mg2+ (requirement, optimal concentration: 2 mM, Km value: 0.092 at pH 7); Mn2+ (can replace Mg2+ with 24% of the activity of Mg2+)
Activators (+): 2-mercaptoethanol (41% increase of activity at 1 mM); dithiothreitol (65% increase of activity at 1 mM); glutathione (35% increase of activity at 1 mM); L-cysteine (45% increase of activity at 1 mM)
Inhibitors (-): 4-chloromercuribenzoate (complete inactivation at 0.001 mM); iodoacetate (isocitrate protects); Itaconate (89% inhibition at 1 mM); oxalate (86% inhibition at 10 mM); oxaloacetate (89% inhibition at 10 mM); pyruvate (87% inhibition at 10 mM)
Ki: 0.037 mM for oxalate (pH 7); 0.068 mM for Itaconate (pH 7)
KM: 0.092 mM for Mg2+ (pH 7); 1.6 mM for DL-isocitrate (pH 7)
kcat: 32 s-1 for DL-isocitrate (pH 7)
Specific activity: 30.3 µmol/min/mg
Subunits: trimer (3 * 60000, SDS-PAGE)
Molecular weight: 60000 Da (3 * 60000, SDS-PAGE); 186000 Da (gel filtration)
pH optimum: 7
pH range: 5-8.5 (50% activity at pH 5, 22% activity at pH 8.5, no activity at pH 9)
Purification: 76fold

Soh, B.S.; Loke, P.; Sim, T.S. Cloning, heterologous expression and purification of an isocitrate lyase from Streptomyces clavuligerus NRRL 3585 (2001), Biochim. Biophys. Acta, 1522, 112-117.
Organisms: Streptomyces clavuligerus, Streptomyces clavuligerus NRRL 3585
Protein: aceA (Q8RPZ0) (NRRL 3585) [Streptomyces clavuligerus, Streptomyces clavuligerus NRRL 3585]
Natural substrates and products: isocitrate -> succinate + glyoxylate [Streptomyces clavuligerus, Streptomyces clavuligerus NRRL 3585]
Specific activity: 2.23 µmol/min/mg [Streptomyces clavuligerus]
Molecular weight: 475000 Da (calculated from amino acid sequence) [Streptomyces clavuligerus]
Cloning: expressed in Escherichia coli [Streptomyces clavuligerus]
Purification: 90% homogeneity [Streptomyces clavuligerus]

Ranaldi, F.; Vanni, P.; Giachetti, E. Enzyme catalysis in microgravity: steady-state kinetic analysis of the isocitrate lyase reaction (2003), Biophys. Chem., 103, 169-177.
Organisms: Pinus pinea
Reaction and mechanism: isocitrate = succinate + glyoxylate (kinetic mechanism is the same in microgravity and in standard g controls)
Natural substrates and products: isocitrate <=> succinate + glyoxylate
KM: 0.039 mM for isocitrate (pH 7, standard g, cleavage reaction); 0.043 mM for isocitrate (pH 7, microgravity, cleavage reaction); 0.053 mM for succinate (pH 7, microgravity, condensation reaction); 0.063 mM for succinate (pH 7, standard g, condensation reaction); 0.088 mM for glyoxylate (pH 7, microgravity, condensation reaction); 0.092 mM for glyoxylate (pH 7, standard g, condensation reaction)
Source tissue: seed (germinating)

Lopez, M.L.; Redruello, B.; Valdes, E.; Moreno, F.; Heinisch, J.J.; Rodicio, R. Isocitrate lyase of the yeast Kluyveromyces lactis is subject to glucose repression but not to catabolite inactivation (2004), Curr. Genet., 44, 305-316.
Organisms: Kluyveromyces lactis
Protein: Klicl1 deletion mutant
Natural substrates and products: isocitrate -> succinate + glyoxylate
Cloning: expression in Saccharomyces cerevisiae

Watanabe, S.; Yamaoka, N.; Fukunaga, N.; Takada, Y. Purification and characterization of a cold-adapted isocitrate lyase and expression analysis of the cold-inducible isocitrate lyase gene from the psychrophilic bacterium Colwellia psychrerythraea (2002), Extremophiles, 6, 397-405.
Organisms: Colwellia maris
Natural substrates and products: isocitrate -> succinate + glyoxylate
Metals and ions: Co2+ (can replace Mg2+); Mg2+ (10 mM, dependent); Mn2+ (can partly replace Mg2+); Ni2+ (can partly replace Mg2+)
KM: 0.633 mM for DL-isocitrate (15°C, pH 6.8, Km increases with elevating temperature)
Specific activity: 4.52 µmol/min/mg
Subunits: tetramer (4 * 64000, SDS-PAGE)
Molecular weight: 64000 Da (4 * 64000, SDS-PAGE); 240000 Da (gel-filtration)
Temperature optimum: 25 °C
Thermal stability: 30 °C (complete inactivation after 2 min)
Storage: -35°C, more than 80% of the activity remains after more than 1 year

Rua, J.; Soler, J.; Busto, F.; de Arriaga, D. Specific and reversible inactivation of Phycomyces blakesleeanus isocitrate lyase by ascorbate-iron: role of two redox-active cysteines (2002), Fungal Genet. Biol., 35, 223-234.
Organisms: Phycomyces blakesleeanus
Natural substrates and products: isocitrate -> succinate + glyoxylate
Inhibitors (-): ascorbate (enzyme is inhibited by an ascorbate plus Fe2+ system under aerobic conditions,16% residual activity at 2 mM ascorbate/0.02 mM Fe2+. Inactivation requires hydrogen peroxide, and can be prevented by catalase, EDTA, Mg2+, isocitrate, 20 mM glutathione, 20 mM dithiothreitol or 40 mM L-cysteine); Fe2+ (enzyme is inhibited by an ascorbate plus Fe2+ system under aerobic conditions,16% residual activity at 2 mM ascorbate/0.02 mM Fe2+. Inactivation requires hydrogen peroxide, and can be prevented by catalase, EDTA, Mg2+, isocitrate, 20 mM glutathione, 20 mM dithiothreitol or 40 mM L-cysteine)
Storage: removal of dithiothreitol during storage leads to spontaneous and slow inactivation

Honer Zu Bentrup, K.; Miczak, A.; Swenson, D.L.; Russell, D.G. Characterization of activity and expression of isocitrate lyase in Mycobacterium avium and Mycobacterium tuberculosis (1999), J. Bacteriol., 181, 7161-7167.
Organisms: Mycobacterium tuberculosis
Natural substrates and products: isocitrate -> succinate + glyoxylate
Substrates and products: (2R,3S)-isocitrate -> succinate + glyoxylate
Metals and ions: Mg2+ (Icl enzyme: most effective cation, optimal concentration: 5 mM); Mn2+ (Icl enzyme: can replace Mg2+, yielding 39% of the activity obtained with Mg2+)
Inhibitors (-): 3-nitropropionate; Bromopyruvate; Itaconate; itaconic anhydride; malate (Icl enzyme, 50% inhibition at 5 mM); oxalate (Icl enzyme, 50% inhibition at 5 mM); succinate (AceA enzyme, 50% inhibition at 5 mM)
Ki: 0.003 mM for 3-nitropropionate (Icl enzyme, 37°C); 0.11 mM for 3-nitropropionate (AceA enzyme, 37°C); 0.12 mM for Bromopyruvate (Icl enzyme, 37°C); 0.12 mM for Itaconate (Icl enzyme, 37°C); 0.19 mM for itaconic anhydride (Icl enzyme, 37°C); 0.22 mM for Itaconate (AceA enzyme, 37°C); 0.48 mM for itaconic anhydride (AceA enzyme, 37°C); 0.71 mM for Bromopyruvate (AceA enzyme, 37°C)
KM: 0.145 mM for threo D-(s)-isocitrate (Icl enzyme, 37°C); 1.3 mM for threo D-(s)-isocitrate (AceA enzyme, Tricine buffer, 37°C, pH 7.5)
Specific activity: 1.3 µmol/min/mg (Icl enzyme)
Molecular weight: 50000 Da (calculated from amino acid sequence)
pH optimum: 6.8 (Icl enzyme); 7.5 (AceA enzyme)
pI: 5 (calculated from amino acid sequence)
Stability: unstable, loses its activity within a couple of hours on ice, AceA enzyme
Storage: -80°C, stable for several months when frozen in liquid nitrogen and stored at -80°C, Icl enzyme; 4°C, after thawing and storage at 4°C the loss of activity after 2 months is minimal in the presence of glycerol and a reducing agent, Icl enzyme
Cloning: Icl and AceA are different open reading frames, both with isocitrate lyase activity
Names used: AceA; ICL

Kelly, B.G.; Wall, D.M.; Boland, C.A.; Meijer, W.G. Isocitrate lyase of the facultative intracellular pathogen Rhodococcus equi (2002), Microbiology, 148, 793-798.
Organisms: Rhodococcus equi
Natural substrates and products: isocitrate -> succinate + glyoxylate (first enzyme of glyoxylate shunt)
Substrates and products: isocitrate -> succinate + glyoxylate; isocitrate + phenylhydrazine -> ? + glyoxylate phenylhydrazone
Specific activity: 0.138 µmol/min/mg (recombinant enzyme in crude extract)
Molecular weight: 46850 Da (calculated from amino acid sequence)
Cloning: expressed in Escherichia coli

Runquist, M.; Kruger, N.J. Control of gluconeogenesis by isocitrate lyase in endosperm of germinating castor bean seedlings (1999), Plant J., 19, 423-431.
Organisms: Ricinus communis
Protein: castor bean
Natural substrates and products: isocitrate -> succinate + glyoxylate
Inhibitors (-): 3-nitropropionate (irreversible inactivation); Itaconate (uncompetitive with respect to isocitrate)
Ki: 0.0119 mM for Itaconate (pH 6.5)
KM: 0.0157 mM for isocitrate (pH 6.5)
Source tissue: endosperm; seedling

Ranaldi, F.; Vanni, P.; Giachetti, E. Multisite inhibition of Pinus pinea isocitrate lyase by phosphate (2000), Plant Physiol., 124, 1131-1138.
Organisms: Pinus pinea
Natural substrates and products: isocitrate -> succinate + glyoxylate
Inhibitors (-): phosphate (nonlinear competitive inhibitor, inhibition model)

Britton, K.; Langridge, S.; Baker, P.J.; Weeradechapon, K.; Sedelnikova, S.E.; De Lucas, J.R.; Rice, D.W.; Turner, G. The crystal structure and active site location of isocitrate lyase from the fungus Aspergillus nidulans (2000), Structure, 8, 349-362.
Organisms: Aspergillus nidulans
Natural substrates and products: isocitrate <=> succinate + glyoxylate
Metals and ions: Mg2+ (dependent)
Subunits: tetramer (crystallization experiments)
Crystal structure: complexed with glyoxylate and a divalent cation
Application: medicine (enzyme provides a potential target for drug design aimed at the control of parasitic infections)

Nakazawa, M.; Minami, T.; Teramura, K.; Kumamoto, S.; Hanato, S.; Takenaka, S.; Ueda, M.; Inui, H.; Nakano, Y.; Miyatake, K. Molecular characterization of a bifunctional glyoxylate cycle enzyme, malate synthase/isocitrate lyase, in Euglena gracilis (2005), Comp. Biochem. Physiol. B, 141, 445-452.
Organisms: Euglena gracilis, Euglena gracilis SM-ZK
Protein: MS-ICL (Q8LPA6) (SM-ZK) [Euglena gracilis, Euglena gracilis SM-ZK]
Substrates and products: acetyl-CoA + glyoxylate + H2O -> malate + CoA [Euglena gracilis, Euglena gracilis SM-ZK]; isocitrate -> succinate + glyoxylate [Euglena gracilis, Euglena gracilis SM-ZK]
Activators (+): acetyl-CoA (more than 4fold increased enzyme activity in the presence of 150 microM acetyl-CoA) [Euglena gracilis]
KM: 0.025 mM for acetyl-CoA (pH 8.0, 30°C) [Euglena gracilis]; 0.04 mM for glyoxylate (pH 8.0, 30°C) [Euglena gracilis]; 7.6 mM for isocitrate (pH 6.5, 30°C) [Euglena gracilis]
Specific activity: 0.636 µmol/min/mg (isocitrate lyase activity) [Euglena gracilis]; 5.19 µmol/min/mg (malate synthase activity) [Euglena gracilis]
Subunits: tetramer (4 * 110000, SDS-PAGE) [Euglena gracilis]
Molecular weight: 110000 Da (4 * 110000, SDS-PAGE) [Euglena gracilis]; 420000 Da (gel filtration) [Euglena gracilis]
pH optimum: 6.5 (isocitrate lyase) [Euglena gracilis]; 7.5-8.5 (malate synthase) [Euglena gracilis]
Names used: EgGCE (bifunctional enzyme: isocitrate lyase and malate synthase) [Euglena gracilis]; ICL [Euglena gracilis]

Lu, Y.; Wu, Y.R.; Han, B. Anaerobic induction of isocitrate lyase and malate synthase in submerged rice seedlings indicates the important metabolic role of the glyoxylate cycle (2005), Acta Biochim. Biophys. Sin., 37, 406-414.
Organisms: Oryza sativa
Protein: ssp. indica cv Guangluai
Substrates and products: D,L-isocitrate -> succinate + glyoxylate
Specific activity: increased enzyme activity in seedlings submerged for more than 12 h, indicating the activation of the glyoxylate cycle under low oxygen conditions
Localisation: glyoxysome
Names used: ICL

Yanik, T.; Donaldson, R.P. A protective association between catalase and isocitrate lyase in peroxisomes (2005), Arch. Biochem. Biophys., 435, 243-252.
Organisms: Ricinus communis
Substrates and products: isocitrate -> succinate + glyoxylate
Inhibitors (-): H2O2 (inhibits enzyme activity with increased concentrations, no activity above 1.3 mM)
Localisation: glyoxysome
Oxidation stability: H2O2 inactivates isocitrate lyase and degrades its product glyoxylate. Gel filtration, cross-linking and co-immunoprecipitation studies indicate association of isocitrate lyase with catalase, this would afford protection from H2O2.
Names used: ICL

Hamel, R.; Appanna, V.D.; Viswanatha, T.; Puiseux-Dao, S. Overexpression of isocitrate lyase is an important strategy in the survival of Pseudomonas fluorescens exposed to aluminum (2004), Biochem. Biophys. Res. Commun., 317, 1189-1194.
Organisms: Pseudomonas fluorescens, Pseudomonas fluorescens 13525
Metals and ions: Mg2+ (activity dependent on Mg2+) [Pseudomonas fluorescens]
Specific activity: 0.011 µmol/min/mg (control cells, pH 7.3) [Pseudomonas fluorescens]; 0.053 µmol/min/mg (Al-stressed cells, pH 7.3) [Pseudomonas fluorescens]
Localisation: cytoplasm [Pseudomonas fluorescens]
Subunits: tetramer (4 * 34000, SDS-PAGE) [Pseudomonas fluorescens]
Molecular weight: 34000 Da (4 * 34000, SDS-PAGE) [Pseudomonas fluorescens]; 133000 Da (blue native PAGE) [Pseudomonas fluorescens]
Names used: ICL [Pseudomonas fluorescens]

Lu, Z.; Feng, X.; Song, L.; Han, Y.; Kim, A.; Herzberg, O.; Woodson, W.R.; Martin, B.M.; Mariano, P.S.; Dunaway-Mariano, D. Diversity of function in the isocitrate lyase enzyme superfamily: the Dianthus caryophyllus petal death protein cleaves alpha-keto and alpha-hydroxycarboxylic acids (2005), Biochemistry, 44, 16365-16376.
Organisms: Dianthus caryophyllus
Protein: PDP (Q05957)
Substrates and products: (2R)-2-ethyl malate -> acetate + 2-oxobutanoate; (2R)-2-methyl malate -> pyruvate + acetate; (2R)-ethyl-(3S)-methyl malate -> 2-oxobutanoate + propanoate; (2R)-isobutyl-(3S)-methyl malate -> 4-methyl-2-oxopentanoate + propanoate; (2R)-propyl-(3S)-methyl malate -> 4-methyl-2-oxopentanoate + propanoate; (2R,3R:2S,3S)-2-methyl-isocitrate -> succinate + pyruvate; (2R,3S)-2,3-dimethyl malate -> pyruvate + propanoate; (2R,3S)-isocitrate -> succinate + glyoxylate; (2R,3S:2S,3R)-2-methyl-isocitrate -> succinate + pyruvate; (2S)-2-methyl malate -> pyruvate + acetate (kcat below 1x10-5); (R)-malate -> glyoxylate + acetate (kcat below 1x10-5); (S)-malate -> glyoxylate + acetate (kcat below 1x10-5); oxalacetate -> oxalate + acetate
Metals and ions: Co2+ (activating); Fe2+ (activating); Mg2+ (activating oxalacetate hydrolase activity); Mn2+ (activating oxalacetate hydrolase activity)
KM: 0.026 mM for (2R,3S)-2,3-dimethyl malate (pH 7.5, 25°C); 0.029 mM for (2R,3S)-2,3-dimethyl malate (pH 7.5, 25°C); 0.042 mM for (2R,3S)-isocitrate (pH 7.5, 25°C); 0.069 mM for (2R,3S:2S,3R)-2-methyl-isocitrate (pH 7.5, 25°C); 0.098 mM for (2R)-propyl-(3S)-methyl malate (pH 7.5, 25°C); 0.104 mM for (2R,3R:2S,3S)-2-methyl-isocitrate (pH 7.5, 25°C); 0.13 mM for oxalacetate (pH 7.5, 25°C); 0.29 mM for (2R)-2-methyl malate (pH 7.5, 25°C); 0.45 mM for (2R)-ethyl-(3S)-methyl malate (pH 7.5, 25°C); 0.53 mM for (2R)-ethyl-(3S)-methyl malate (pH 7.5, 25°C); 1.1 mM for (2R)-2-ethyl malate (pH 7.5, 25°C); 8 mM for (2R)-isobutyl-(3S)-methyl malate (pH 7.5, 25°C)
Variants: C144A (mutant with no enzyme activity); D79A (mutant with 1000fold reduced turnover rate)
Subunits: tetramer (4 * 35000, SDS-PAGE)
Molecular weight: 35000 Da (4 * 35000, SDS-PAGE); 133000 Da (gel filtration)
pH optimum: 7 ((2R,3S)-2-ethyl-3-methyl malate)
Cloning: expresssion in Escherichia coli
Names used: PDP; petal death protein

Eprintsev, A.T.; Shevchenko, M.Y.; Popov, V.N. Purification and properties of isocitrate lyase from pupas of the butterfly Papilio machaon L (2004), Biochemistry (Moscow), 69, 376-380.
Organisms: Papilio machaon
Substrates and products: isocitrate -> succinate + glyoxylate
Metals and ions: no significant change in enzyme activity after incubation with Co2+, Pb2+, Fe2+, Cu2+, Cd2+, Na+, K+, Cl-
Activators (+): no significant change in enzyme activity after incubation with serine, glycine, aspartic and glutamic acids
Inhibitors (-): D-fructose-6-phosphate; D-Glucose-6-phosphate; malate (competitive mode); succinate (competitive mode)
Ki: 0.06 mM for D-fructose-6-phosphate; 0.3 mM for D-Glucose-6-phosphate; 1 mM for malate; 1.8 mM for succinate
KM: 1.4 mM for isocitrate (pH 7.5, 25°C)
Specific activity: 5.5 µmol/min/mg (pH 7.5, 25°C)
Source tissue: pupa
Subunits: dimer (2 * 68000, SDS-PAGE)
Molecular weight: 13800 Da (gel filtration); 68000 Da (2 * 68000, SDS-PAGE)
pH optimum: 7.5
Storage: 4°C, 0.1 M Tris-HCl (pH 7.5), 3 mM 2-mercaptoethanol or 6 mM DTT, 5 mM MgCl2, 25% glycerol, 5 days, 10% loss of activity, 30 days, 75% loss of activity
Names used: ICL

Wall, D.M.; Duffy, P.S.; Dupont, C.; Prescott, J.F.; Meijer, W.G. Isocitrate lyase activity is required for virulence of the intracellular pathogen Rhodococcus equi (2005), Infect. Immun., 73, 6736-6741.
Organisms: Rhodococcus equi
Protein: REQ_38290 (A0A3S5YB92)
Substrates and products: isocitrate -> succinate + glyoxylate
Specific activity: 37°C, mutant Ace-21 no activity; 0.586 µmol/min/mg (37°C, wild type)
Source tissue: culture condition:D-lactate-grown cell

Watanabe, S.; Takada, Y. Amino acid residues involved in cold adaptation of isocitrate lyase from a psychrophilic bacterium, Colwellia maris (2004), Microbiology, 150, 3393-3403.
Organisms: Colwellia maris, Escherichia coli
Protein: aceA (P0A9G6) [Escherichia coli]
Substrates and products: isocitrate -> glyoxylate + succinate [Colwellia maris, Escherichia coli]
KM: 0.25 mM for isocitrate (10°C) [Escherichia coli]; 0.26 mM for isocitrate (mutant Q217K, 10°C) [Colwellia maris]; 0.33 mM for isocitrate (wild-type, 10°C) [Colwellia maris]; 0.47 mM for isocitrate (wild-type, 20°C) [Colwellia maris]; 0.5 mM for isocitrate (mutant Q217K, 30°C) [Colwellia maris]; 0.65 mM for isocitrate (40°C) [Escherichia coli]; 0.76 mM for isocitrate (mutant Q207H, 10°C) [Colwellia maris]; 2.07 mM for isocitrate (mutant Q207H, 30°C) [Colwellia maris]
Specific activity: 10.5 µmol/min/mg (mutant Q217K) [Colwellia maris]; 14.5 µmol/min/mg (mutant Q207H) [Colwellia maris]; 14.6 µmol/min/mg (wild-type) [Colwellia maris]; 54 µmol/min/mg [Escherichia coli]
Variants: Q207H (mutant with decreased activity between 10°C and 25°C) [Colwellia maris]; Q217K (mutant with decreased activity between 10°C and 25°C) [Colwellia maris]
pH optimum: 6.8 (wild-type) [Colwellia maris]; 6.85 (mutants Q207H and Q217k) [Colwellia maris]; 6.9 [Escherichia coli]
Temperature optimum: optimum temperature above 40°C [Escherichia coli]; 20-25 °C (wild type) [Colwellia maris]; 27.5-30 °C (mutant Q207H) [Colwellia maris]; 30-32.5 °C (mutant Q217K) [Colwellia maris]
Thermal stability: 30 °C (mutant Q207H, half time of thermal inactivation 58.4 s) [Colwellia maris]; 30 °C (mutant Q217K, half time of thermal inactivation 120.3 s) [Colwellia maris]; 30 °C (wild-type, half time of thermal inactivation 88.2 s) [Colwellia maris]; 40 °C (half time of thermal inactivation 161.8 s) [Escherichia coli]
Cloning: expression in Escherichia coli [Colwellia maris, Escherichia coli]
Names used: ICL [Colwellia maris, Escherichia coli]

Munoz-Elias, E.J.; McKinney, J.D. Mycobacterium tuberculosis isocitrate lyases 1 and 2 are jointly required for in vivo growth and virulence (2005), Nat. Med., 11, 638-644.
Organisms: Mycobacterium tuberculosis
Inhibitors (-): 3-nitropropionate (no growth of Mycobacterium tuberculosis on fatty acids after addition of 3-nitropropionate)
Application: medicine (isocitrate lyase inhibitors as possible antituberculosis drugs)
Names used: ICL

Prasad Maharjan, R.; Yu, P.L.; Seeto, S.; Ferenci, T. The role of isocitrate lyase and the glyoxylate cycle in Escherichia coli growing under glucose limitation (2005), Res. Microbiol., 156, 178-183.
Organisms: Escherichia coli
Protein: strains BW2952, BW3767, BW3709, BW3480, BW3708, BW3782, MG1655
Substrates and products: DL-isocitrate -> succinate + glyoxylate
Specific activity: 0.004 µmol/min/mg (strain BW3782, 0.02% glucose (chemostat)); 0.004 µmol/min/mg (strain BW3782, 0.2% glucose (batch)); 0.022 µmol/min/mg (strain BW3709, 0.2% glucose (batch)); 0.023 µmol/min/mg (strain BW3767, 0.2% glucose (batch)); 0.034 µmol/min/mg (strain BW2952, 0.2% glucose (batch)); 0.088 µmol/min/mg (strain BW3480, 0.02% glucose (chemostat)); 0.155 µmol/min/mg (strain MG1655, 0.2% glucose (batch)); 0.19 µmol/min/mg (strain BW3708, 0.2% glucose (batch)); 0.248 µmol/min/mg (strain BW2952, 0.02% glucose (chemostat)); 0.471 µmol/min/mg (strain BW3767, 0.02% glucose (chemostat)); 0.538 µmol/min/mg (strain BW3709, 0.02% glucose (chemostat)); 1.066 µmol/min/mg (strain BW2952, 0.2% acetate (batch)); 1.227 µmol/min/mg (strain BW3767, 0.2% acetate (batch)); 1.656 µmol/min/mg (strain BW3709, 0.2% acetate (batch)); 1.674 µmol/min/mg (strain MG1655, 0.02% glucose (chemostat)); 1.778 µmol/min/mg (strain BW3708, 0.02% glucose (chemostat)); 2.084 µmol/min/mg (strain MG1655, 0.2% acetate (batch)); 3.075 µmol/min/mg (strain BW3708, 0.2% acetate (batch))
Source tissue: culture condition:acetate-grown cell (0.2% acetate (batch)); culture condition:glucose-grown cell (0.02% glucose (chemostat)); culture condition:glucose-grown cell (0.2% glucose (batch))
Names used: AceA

Sakai, S.; Nishide, T.; Munir, E.; Baba, K.; Inui, H.; Nakano, Y.; Hattori, T.; Shimada, M. Subcellular localization of glyoxylate cycle key enzymes involved in oxalate biosynthesis of wood-destroying basidiomycete Fomitopsis palustris grown on glucose (2006), Microbiology, 152, 1857-1866.
Organisms: Fomitopsis palustris, Fomitopsis palustris TYP-6137
Protein: FPICL1 (Q58A52) (formerly named Tyromyces palustris) [Fomitopsis palustris, Fomitopsis palustris TYP-6137]
Substrates and products: isocitrate -> succinate + glyoxylate [Fomitopsis palustris, Fomitopsis palustris TYP-6137]
Localisation: peroxisome [Fomitopsis palustris]
Source tissue: culture condition:glucose-grown cell [Fomitopsis palustris]
Molecular weight: 59740 Da (calculated from sequence of cDNA) [Fomitopsis palustris]
Names used: FPICL1 [Fomitopsis palustris]; ICL [Fomitopsis palustris]

Kim, Y.R.; Brinsmade, S.R.; Yang, Z.; Escalante-Semerena, J.; Fierer, J. Mutation of phosphotransacetylase but not isocitrate lyase reduces the virulence of Salmonella enterica serovar Typhimurium in mice (2006), Infect. Immun., 74, 2498-2502.
Organisms: Salmonella enterica
Protein: serovar typhimurium
Substrates and products: isocitrate -> succinate + glyoxylate
Names used: ICL

Yang, H.C.; Yu, J.; Oh, K.B.; Shin, D.S.; Cho, W.J.; Shin, J.; Kim, S. Synthesis and evaluation of hydroquinone derivatives as inhibitors of isocitrate lyase (2007), Arch. Pharm. Res., 30, 955-961.
Organisms: Candida albicans
Substrates and products: isocitrate -> succinate + glyoxylate
Inhibitors (-): (E)-2-(3-methylnon-2-enyl)benzene-1,4-diol; (E)-2-(4-hydroxy-3-methylbut-2-enyl)benzene-1,4-diol; (E)-2-(9-hydroxy-3-methylnon-2-enyl)benzene-1,4-diol; 2-(3-methylbut-2-enyl)benzene-1,4-diol; 2-allylbenzene-1,4-diol; halisulfate 1; halisulfate 5; hydrohalisulfate 1; Itaconate
IC50: 0.06 mM for Itaconate; 0.28 mM for (E)-2-(9-hydroxy-3-methylnon-2-enyl)benzene-1,4-diol; 0.29 mM for (E)-2-(4-hydroxy-3-methylbut-2-enyl)benzene-1,4-diol; 0.4 mM for (E)-2-(3-methylnon-2-enyl)benzene-1,4-diol; 0.61 mM for 2-(3-methylbut-2-enyl)benzene-1,4-diol; 1.02 mM for 2-allylbenzene-1,4-diol
Names used: ICL

Lee, H.S.; Lee, T.H.; Yang, S.H.; Shin, H.J.; Shin, J.; Oh, K.B. Sesterterpene sulfates as isocitrate lyase inhibitors from tropical sponge Hippospongia sp. (2007), Bioorg. Med. Chem. Lett., 17, 2483-2486.
Organisms: Pyricularia grisea
Substrates and products: isocitrate -> succinate + glyoxylate
Inhibitors (-): (1R,2R,6E)-8-(2,5-dihydroxyphenyl)-2-hydroxy-6-methyl-1-[[(1S,4aS,8aS)-2,5,5,8a-tetramethyl-1,4,4a,5,6,7,8,8a-octahydronaphthalen-1-yl]methyl]oct-6-en-1-yl hydrogen sulfate; 2-[(2E,7R,8R)-7,8-dihydroxy-3-methyl-9-[(1S,4aS,8aS)-2,5,5,8a-tetramethyl-1,4,4a,5,6,7,8,8a-octahydronaphthalen-1-yl]non-2-en-1-yl]benzene-1,4-diol; 3-nitropropionate; sodium (2S)-5-furan-3-yl-2-[(1R)-1-hydroxy-2-[(1S,2R,4aR,8aR)-2-methyl-5-methylidenedecahydronaphthalen-1-yl]ethyl]pentyl sulfate
IC50: 0.0126 mM for (1R,2R,6E)-8-(2,5-dihydroxyphenyl)-2-hydroxy-6-methyl-1-[[(1S,4aS,8aS)-2,5,5,8a-tetramethyl-1,4,4a,5,6,7,8,8a-octahydronaphthalen-1-yl]methyl]oct-6-en-1-yl hydrogen sulfate; 0.015 mM for 2-[(2E,7R,8R)-7,8-dihydroxy-3-methyl-9-[(1S,4aS,8aS)-2,5,5,8a-tetramethyl-1,4,4a,5,6,7,8,8a-octahydronaphthalen-1-yl]non-2-en-1-yl]benzene-1,4-diol; 0.0674 mM for sodium (2S)-5-furan-3-yl-2-[(1R)-1-hydroxy-2-[(1S,2R,4aR,8aR)-2-methyl-5-methylidenedecahydronaphthalen-1-yl]ethyl]pentyl sulfate; 0.0924 mM for 3-nitropropionate
Names used: ICL

Abba, S.; Balestrini, R.; Benedetto, A.; Rottensteiner, H.; De Lucas, J.R.; Bonfante, P. The role of the glyoxylate cycle in the symbiotic fungus Tuber borchii: expression analysis and subcellular localization (2007), Curr. Genet., 52, 159-170.
Organisms: Tuber borchii
Protein: isolate ATCC 95640
Localisation: peroxisome
Source tissue: fruit body; mycelium
Names used: ICL

Bai, B.; Xie, J.; Yan, J.; Wang, H.; Hu, C. A high throughput screening approach to identify isocitrate lyase inhibitors from traditional Chinese medicine sources (2006), Drug Dev. Res., 67, 818-823.
Organisms: Mycobacterium tuberculosis
Substrates and products: isocitrate -> succinate + glyoxylate
Inhibitors (-): itaconic anhydride; XHD-1 (extract of Illicium verum); XHD-2 (extract of Zingiber officinale)
IC50: 0.0033 mM for itaconic anhydride (in 50 mM potassium phosphate, 4 mM MgCl2, 4 mM phenylhydrazine, 12 mM cysteine, pH 7.0, at 37°C); 0.0182 mM for XHD-2 (in 50 mM potassium phosphate, 4 mM MgCl2, 4 mM phenylhydrazine, 12 mM cysteine, pH 7.0, at 37°C); 0.0477 mM for XHD-1 (in 50 mM potassium phosphate, 4 mM MgCl2, 4 mM phenylhydrazine, 12 mM cysteine, pH 7.0, at 37°C)
KM: 0.159 mM for isocitrate (in 50 mM potassium phosphate, 4 mM MgCl2, 4 mM phenylhydrazine, 12 mM cysteine, pH 7.0, at 37°C)
Storage: 4°C, 50 mM NaH2PO4, 300 mM NaCl, 10 mM imidazole, pH 8.0, 2 months, no loss of activity
Cloning: expressed in Escherichia coli strain JM 109
Purification: Ni-Sepharose chromatography
Names used: ICL